Relations of Homo sapiens NBEAL2 in Comparative Toxicogenomics Database, through Pathway Commons

NBEAL2 is affected by 2,2',4,4'-Tetrabromodiphenyl ether [PMID 31675489]; 2,3,7,8-tetrachlorodibenzodioxine [PMID 29704546, 34747641]; 2,4,6-tribromophenol [PMID 31675489]; 2,4-dibromophenyl 2,4,6-tribromophenyl ether [PMID 31675489]; 3,3',5,5'-tetrabromobisphenol A [PMID 31675489]; CH-223191 [PMID 29704546]; FR900359 [PMID 37730182]; N(alpha)-methyl-L-tryptophan [PMID 31054353]; O-methyleugenol [PMID 32234424]; acrylamide [PMID 32763439]; aflatoxin B1 [PMID 19770486, 22100608, 30157460]; all-trans-retinoic acid [PMID 33167477]; benzo[a]pyrene [PMID 27901495, 30157460]; benzo[e]pyrene [PMID 30157460]; bisphenol A [PMID 31601247, 31675489]; bisphenol F [PMID 31601247]; caffeine [PMID 35688186]; carbamazepine [PMID 25979313]; cisplatin [PMID 27392435, 27594783]; decabromodiphenyl ether [PMID 31675489]; dexamethasone [PMID 12782123]; dicrotophos [PMID 28302478]; doxorubicin [PMID 29803840]; fulvestrant [PMID 31601247]; gold molecular entity [PMID 34973136].
NBEAL2 is affected by methapyrilene [PMID 30157460]; ozone [PMID 35430440]; silicon dioxide [PMID 34973136]; triclosan [PMID 30510588]; valproic acid [PMID 29154799].